BCKDK (branched chain ketoacid dehydrogenase kinase)
Signalling relations curated in SPIKE. Organism: Homo sapiens.

- Interacts with: BCKDHA (Y2H) [PMID 17145710, 17353931]; RTCA (Y2H) [PMID 17145710, 17353931]; OBI1 (IP) [PMID 17353931]; TRAF4 (IP) [PMID 16189514]; CAB39 (Y2H) [PMID 17145710, 17353931]; CAB39L (Y2H) [PMID 17145710, 17353931]; TSLIG3B (Y2H) [PMID 17145710, 17353931]